Ubiquinone and other terpenoid-quinone biosynthesis

ModelSEED model template for human. Each reaction is followed by the functional roles that bring it into a model.

Chorismate => Pyruvate + 4-Hydroxybenzoate (rxn00966; conditional)
  requires: Chorismate--pyruvate lyase (EC 4.1.3.40) OR chorismate lyase (EC 4.1.3.40)
UDP-glucose + 4-Hydroxybenzoate <=> UDP + H+ + 4-(beta-D-Glucosyloxy)benzoate (rxn00967; conditional)
NAD + HPL <=> NADH + H+ + p-hydroxyphenylpyruvate (rxn02392; conditional)
  requires: (R)-4-hydroxyphenyllactate dehydrogenase (EC 1.1.1.222) OR hydroxyphenylpyruvate reductase (EC 1.1.1.237)
S-Adenosyl-L-methionine + 3-Hexaprenyl-4,5-dihydroxybenzoate <=> S-Adenosyl-homocysteine + H+ + 3-Hexaprenyl-4-hydroxy-5-methoxybenzoate (rxn03224; conditional)
H+ + 3-Hexaprenyl-4-hydroxy-5-methoxybenzoate <=> CO2 + 2-Hexaprenyl-6-methoxyphenol (rxn04680; gapfilling)
O2 + 2-Hexaprenyl-6-methoxyphenol <=> H2O + 2-Hexaprenyl-6-methoxy-1,4-benzoquinone (rxn03390; conditional)
S-Adenosyl-L-methionine + 2-Hexaprenyl-6-methoxy-1,4-benzoquinone <=> S-Adenosyl-homocysteine + H+ + 2-Hexaprenyl-3-methyl-6-methoxy-1,4-benzoquinone (rxn03391; conditional)
NADPH + O2 + 2-Hexaprenyl-3-methyl-6-methoxy-1,4-benzoquinone <=> H2O + NADP + 2-Hexaprenyl-3-methyl-5-hydroxy-6-methoxy-1,4-benzoquinone (rxn03392; conditional)
H+ + 3-Octaprenyl-4-hydroxybenzoate => CO2 + 2-Octaprenylphenol (rxn03393; conditional)
  requires: 3-polyprenyl-4-hydroxybenzoate carboxy-lyase (EC 4.1.1.-) OR Hydroxyaromatic non-oxidative decarboxylase protein B (EC 4.1.1.-) OR 3-polyprenyl-4-hydroxybenzoate carboxy-lyase UbiX (EC 4.1.1.-)
NADPH + O2 + H+ + 2-Octaprenylphenol => H2O + NADP + 2-Octaprenyl-6-hydroxyphenol (rxn03394; conditional)
  requires: Ubiquinone biosynthesis monooxygenase UbiB
S-Adenosyl-L-methionine + 2-Octaprenyl-6-hydroxyphenol <=> S-Adenosyl-homocysteine + H+ + 2-Octaprenyl-6-methoxyphenol (rxn03395; conditional)
  requires: 3-demethylubiquinol 3-O-methyltransferase (EC 2.1.1.64)
S-Adenosyl-L-methionine + 2-Octaprenyl-6-methoxy-1,4-benzoquinone => S-Adenosyl-homocysteine + H+ + 2-Octaprenyl-3-methyl-6-methoxy-1,4-benzoquinone (rxn03397; conditional)
  requires: Ubiquinone/menaquinone biosynthesis methyltransferase UbiE (EC 2.1.1.-)
NADPH + O2 + H+ + 2-Octaprenyl-3-methyl-6-methoxy-1,4-benzoquinone => H2O + NADP + 2-Octaprenyl-3-methyl-5-hydroxy-6-methoxy-1,4-benzoquinone (rxn04139; conditional)
  requires: 2-octaprenyl-3-methyl-6-methoxy-1,4-benzoquinol hydroxylase (EC 1.14.13.-)
S-Adenosyl-L-methionine + 2-Octaprenyl-3-methyl-5-hydroxy-6-methoxy-1,4-benzoquinone <=> S-Adenosyl-homocysteine + H+ + Ubiquinone-8 (rxn11946; conditional)
  requires: 3-demethylubiquinol 3-O-methyltransferase (EC 2.1.1.64)
2 H+ + Succinylbenzoate <=> H2O + Spirodilactone (rxn03754; gapfilling)
ATP + CoA + Succinylbenzoate => PPi + AMP + Succinylbenzoyl-CoA (rxn02831; conditional)
  requires: O-succinylbenzoic acid--CoA ligase (EC 6.2.1.26)
H+ + Succinylbenzoyl-CoA => H2O + 1,4-Dihydroxy-2-naphthoyl-CoA (rxn05024; conditional)
  requires: Naphthoate synthase (EC 4.1.3.36)
H2O + 1,4-Dihydroxy-2-naphthoyl-CoA => CoA + H+ + 1-4-Dihydroxy-2-naphthoate (rxn05023; conditional)
  requires: Menaquinone biosynthesis related protein, putative DHNA-CoA thioesterase
H+ + Succinylbenzoyl-CoA <=> CoA + Spirodilactone (rxn03755; gapfilling)
S-Adenosyl-L-methionine + 3-Demethylubiquinone-9 <=> S-Adenosyl-homocysteine + Ubiquinone-9 (rxn05003; conditional)
S-Adenosyl-L-methionine + 2-Methyl-6-phytylquinol <=> S-Adenosyl-homocysteine + H+ + 2,3-Dimethyl-5-phytylquinol (rxn07332; conditional)
2,3-Dimethyl-5-phytylquinol <=> gamma-Tocopherol (rxn07333; conditional)
S-Adenosyl-L-methionine + gamma-Tocopherol <=> S-Adenosyl-homocysteine + H+ + Vitamin E (rxn05004; conditional)
2-Methyl-6-phytylquinol <=> delta-Tocopherol (rxn07334; conditional)
S-Adenosyl-L-methionine + delta-Tocopherol <=> S-Adenosyl-homocysteine + H+ + beta-Tocopherol (rxn07335; conditional)
CO2 + 2-Polyprenylphenol <=> H+ + 4-Hydroxy-3-polyprenylbenzoate (rxn11642; conditional)
O2 + 4-Hydroxy-3-polyprenylbenzoate => 3-Polyprenyl-4,5-dihydroxybenzoate (rxn15781; gapfilling)
2-Oxoglutarate + H+ + Isochorismate => CO2 + 2-Succinyl-5-enolpyruvyl-6-hydroxy-3-cyclohexene-1-carboxylate (rxn11702; conditional)
  requires: 2-succinyl-5-enolpyruvyl-6-hydroxy-3-cyclohexene-1-carboxylic-acid synthase (EC 2.2.1.9)
2-Succinyl-5-enolpyruvyl-6-hydroxy-3-cyclohexene-1-carboxylate => Pyruvate + SHCHC (rxn11703; conditional)
  requires: 2-succinyl-6-hydroxy-2,4-cyclohexadiene-1-carboxylate synthase (EC 4.2.99.20)
SHCHC => H2O + Succinylbenzoate (rxn02832; conditional)
  requires: O-succinylbenzoate synthase (EC 4.2.1.113)
H2O + Futalosine <=> HYXN + Dehypoxanthine futalosine (rxn14263; conditional)
Dehypoxanthine futalosine => 2 H+ + Cyclic de-hypoxanthine futalosine (rxn15754; gapfilling)
1,4-Dihydroxy-6-naphthoate => Cyclic de-hypoxanthine futalosine (rxn15755; gapfilling)
mql7 => 1,4-Dihydroxy-6-naphthoate (rxn15757; gapfilling)
O2 + 2-Polyprenyl-6-methoxyphenol => H2O + 2-Polyprenyl-6-methoxy-1,4-benzoquinone (rxn15782; gapfilling)
S-Adenosyl-L-methionine + 2-Polyprenyl-6-methoxy-1,4-benzoquinone => S-Adenosyl-homocysteine + H+ + 2-Polyprenyl-3-methyl-6-methoxy-1,4-benzoquinone (rxn15783; gapfilling)
NADPH + O2 + 2-Polyprenyl-3-methyl-6-methoxy-1,4-benzoquinone => H2O + NADP + 2-Polyprenyl-3-methyl-5-hydroxy-6-methoxy-1,4-benzoquinone (rxn15784; gapfilling)
S-Adenosyl-L-methionine + 2-Polyprenyl-3-methyl-5-hydroxy-6-methoxy-1,4-benzoquinone <=> S-Adenosyl-homocysteine + Q (rxn15785; gapfilling)
NADPH + O2 + H+ + Geranylhy droquinone => H2O + NADP + 3''-Hydroxy-geranylhydroquinone (rxn15912; gapfilling)
3''-Hydroxy-geranylhydroquinone => Deoxyshikonin (rxn15913; gapfilling)
Deoxyshikonin => Shikonin (rxn15914; gapfilling)
Geranylhy droquinone => Dihydroshikonofuran (rxn15915; gapfilling)
Dihydroshikonofuran <=> 2 H+ + Dihydroechinofuran (rxn15916; gapfilling)
O2 + CO2 + Menaquinol + Gla protein precursor => H2O + H+ + Gla protein + 2,3-Epoxymenaquinone (rxn16837; gapfilling)
H2O + 6-amino-6-deoxyfutalosine <=> Adenine + Dehypoxanthine futalosine (rxn22791; gapfilling)
NADH + H+ + Vitamin K1 => NAD + Phytonadiol (rxn36857; gapfilling)
H2O + Oxidized dithiothreitol + Vitamin K1 <=> Dithiothreitol + Vitamin K1 oxide (rxn02509; conditional)
  requires: vitamin-K-epoxide reductase (warfarin-sensitive) (EC 1.1.4.1)
H2O + H+ + Vitamin K1 oxide + Gla protein <=> O2 + CO2 + Phytonadiol + Gla protein precursor (rxn12005; conditional)
4-Hydroxybenzoate + all-trans-Hexaprenyl diphosphate <=> PPi + 3-Hexaprenyl-4-hydroxybenzoate (rxn03894; conditional)
4-Hydroxybenzoate + Solanesyl diphosphate <=> PPi + Nonaprenyl-4-hydroxybenzoate (rxn05034; conditional)
  requires: 4-hydroxybenzoate polyprenyltransferase (EC 2.5.1.39)
H2O + 4-(beta-D-Glucosyloxy)benzoate => D-Glucose + 4-Hydroxybenzoate (rxn15907; gapfilling)
H2O + 4-(beta-D-Glucosyloxy)benzoate => 4-Hydroxybenzoate + beta-D-Glucose (rxn15908; gapfilling)
H2O + 4-(beta-D-Glucosyloxy)benzoate => 4-Hydroxybenzoate + alpha-D-Glucose (rxn15909; gapfilling)
Dithiothreitol + 2,3-Epoxymenaquinone <=> H2O + Oxidized dithiothreitol + mql7 (rxn16838; gapfilling)